A lipid-related gene of Macaca mulatta (LIPID MAPS Proteome Database).

Function: G-protein coupled estrogen receptor that binds to 17- beta-estradiol (E2) with high affinity, leading to rapid and transient activation of numerous intracellular signaling pathways. Stimulates cAMP production, calcium mobilization and tyrosine kinase Src inducing the release of heparin-bound epidermal growth factor (HB-EGF) and subsequent transactivation of the epidermal growth factor receptor (EGFR), activating downstream signaling pathways such as PI3K/Akt and ERK/MAPK. Mediates pleiotropic functions among others in the cardiovascular, endocrine, reproductive, immune and central nervous systems. Has a role in cardioprotection by reducing cardiac hypertrophy and perivascular fibrosis in a RAMP3-dependent manner. Regulates arterial blood pressure by stimulating vasodilation and reducing vascular smooth muscle and microvascular endothelial cell proliferation. Plays a role in blood glucose homeostasis contributing to the insulin secretion response by pancreatic beta cells. Triggers mitochondrial apoptosis during pachytene spermatocyte differentiation. Stimulates uterine epithelial cell proliferation. Enhances uterine contractility in response to oxytocin. Contributes to thymic atrophy by inducing apoptosis. Attenuates TNF-mediated endothelial expression of leukocyte adhesion molecules. Promotes neuritogenesis in developing hippocampal neurons. Plays a role in acute neuroprotection against NMDA- induced excitotoxic neuronal death. Inhibits early osteoblast proliferation at growth plate during skeletal development. Inhibits mature adipocyte differentiation and lipid accumulation. Involved in the recruitment of beta-arrestin 2 ARRB2 at the plasma membrane in epithelial cells. Functions also as a receptor for aldosterone mediating rapid regulation of vascular contractibility through the PI3K/ERK signaling pathway. Involved in cancer progression regulation. Stimulates cancer-associated fibroblast (CAF) proliferation by a rapid genomic response through the EGFR/ERK transduction pathway. Associated with EGFR, may act as a transcription factor activating growth regulatory genes (c-fos, cyclin D1). Promotes integrin alpha-5/beta-1 and fibronectin (FN) matrix assembly in breast cancer cells (By similarity). Increases firing activity and intracellular calcium oscillations in luteinizing hormone-releasing hormone (LHRH) neurons.
Ptm: Glycosylated.
Ptm: Ubiquitinated; ubiquitination occurs at the plasma membrane and leads to proteasome-mediated degradation.
Similarity: Belongs to the G-protein coupled receptor 1 family.
Subcellular Location: Nucleus Cytoplasm, perinuclear region {ECO:0000250}. Cytoplasm Cytoplasm, cytoskeleton Cytoplasmic vesicle membrane {ECO:0000250}; Multi-pass membrane protein Cell membrane ; Multi-pass membrane protein {ECO:0000250}. Basolateral cell membrane ; Multi-pass membrane protein Endoplasmic reticulum membrane {ECO:0000250}; Multi-pass membrane protein Early endosome {ECO:0000250}. Recycling endosome Golgi apparatus, trans-Golgi network Golgi apparatus membrane {ECO:0000250}; Multi-pass membrane protein Cell projection, dendrite Cell projection, dendritic spine membrane ; Multi-pass membrane protein {ECO:0000250}. Cell projection, axon Cell junction, synapse, postsynaptic cell membrane, postsynaptic density {ECO:0000250}. Mitochondrion membrane ; Multi-pass membrane protein Note=Endocytosed in a agonist- and arrestin-independent manner. Colocalized with RAMP3 and clathrin-coated pits at the plasma membrane. Colocalized with transferrin receptor at the plasma membrane and perinuclear region. Accumulated and colocalized with RAB11 proteins in recycling endosomes and trans-Golgi network (TGN), but does neither recycle back to the cell surface nor traffics to late endosome or lysosome. Colocalized with calnexin in the endoplasmic reticulum. Traffics to intracellular sites via cytokeratin intermediate filaments like KRT7 and KRT8 after constitutive endocytosis in epithelial cells. Colocalized with EGFR in the nucleus of agonist-induced cancer-associated fibroblasts (CAF) (By similarity). Colocalized with BSN to the active zone of presynaptic density. Colocalized with DLG4/PSD95 and neurabin-2 PPP1R9B in neuronal synaptosomes (By similarity).
Subunit: Homodimer. Heterodimer; heterodimerizes with other G- protein-coupled receptor (GPCRs) like CRHR1, HTR1A and PAQR8. Interacts with RAMP3. Interacts with KRT7 and KRT8. Interacts with EGFR; the interaction increases after agonist-induced stimulation in cancer-associated fibroblasts (CAF). Interacts with EGFR and ESR1. Interacts (via C-terminus tail motif) with DLG4 (via N- terminus tandem pair of PDZ domains); the interaction is direct and induces the increase of GPER1 protein levels residing at the plasma membrane surface in a estradiol-independent manner (By similarity).
Tissue Specificity: Expressed in olfactory placode and LH- releasing hormone (LHRH) neurons (at protein level). Expressed in hypothalamus, cerebellum, olfactory placode and uterus.
KEGG pathways: Estrogen signaling pathway
GO function: chromatin binding (ISS); estrogen receptor activity (ISS); G-protein coupled receptor activity (IEA); mineralocorticoid receptor activity (ISS); steroid binding (ISS)
GO process: apoptotic chromosome condensation (ISS); cell cycle (IEA); cellular response to estradiol stimulus (IDA); cellular response to glucose stimulus (ISS); cellular response to mineralocorticoid stimulus (ISS); cellular response to peptide hormone stimulus (IEA); cellular response to tumor necrosis factor (IEA); cytosolic calcium ion homeostasis (IDA); inflammatory response (IEA); innate immune response (IEA); intracellular steroid hormone receptor signaling pathway (ISS); mineralocorticoid receptor signaling pathway (ISS); negative regulation of cell cycle arrest (ISS); negative regulation of cell proliferation (ISS); negative regulation of DNA metabolic process (ISS); negative regulation of fat cell differentiation (ISS); negative regulation of gene expression (ISS); negative regulation of inflammatory response (ISS); negative regulation of leukocyte activation (ISS); negative regulation of lipid biosynthetic process (ISS); neuronal action potential (IDA); nuclear fragmentation involved in apoptotic nuclear change (ISS); positive regulation of adenylate cyclase activity involved in G-protein coupled receptor signaling pathway (ISS); positive regulation of apoptotic process (ISS); positive regulation of cAMP biosynthetic process (ISS); positive regulation of cell migration (ISS); positive regulation of cell proliferation (ISS); positive regulation of cysteine-type endopeptidase activity involved in apoptotic process (ISS); positive regulation of cytosolic calcium ion concentration (ISS); positive regulation of endothelial cell apoptotic process (ISS); positive regulation of epidermal growth factor receptor signaling pathway (ISS); positive regulation of ERK1 and ERK2 cascade (ISS); positive regulation of establishment of protein localization to plasma membrane (IEA); positive regulation of extrinsic apoptotic signaling pathway (ISS); positive regulation of gene expression (ISS); positive regulation of G-protein coupled receptor protein signaling pathway (IDA); positive regulation of inositol trisphosphate biosynthetic process (ISS); positive regulation of insulin secretion (ISS); positive regulation of MAPK cascade (ISS); positive regulation of neurogenesis (ISS); positive regulation of neurotransmitter secretion (IDA); positive regulation of phosphatidylinositol 3-kinase signaling (ISS); positive regulation of protein phosphorylation (ISS); positive regulation of release of cytochrome c from mitochondria (ISS); positive regulation of release of sequestered calcium ion into cytosol (ISS); positive regulation of transcription from RNA polymerase II promoter (ISS); positive regulation of uterine smooth muscle contraction (IEA); positive regulation of vasodilation (ISS)
GO component: axon (ISS); axon terminus (ISS); cell junction (IEA); cytoplasm (ISS); cytoplasmic vesicle membrane (ISS); dendrite (ISS); dendritic shaft (ISS); dendritic spine head (ISS); dendritic spine membrane (ISS); early endosome (ISS); endoplasmic reticulum (ISS); Golgi apparatus (ISS); integral component of membrane (IEA); intracellular (ISS); keratin filament (ISS); mitochondrial membrane (ISS); neuronal postsynaptic density (ISS); nuclear envelope (ISS); nucleus (ISS); perinuclear region of cytoplasm (ISS); plasma membrane (ISS); postsynaptic density (ISS); postsynaptic membrane (IEA); presynaptic active zone (ISS); presynaptic membrane (ISS); recycling endosome (ISS); trans-Golgi network (ISS)
Domains: G protein-coupled receptor, rhodopsin-like; GPCR, rhodopsin-like, 7TM

The entry described above is GPER, G protein-coupled estrogen receptor 1 (Macaca mulatta).